MNXR189529: 6,7-dihydropteridine reductase

Reaction: NADH (MNXM10) + H(+) (MNXM1) + (6R)-L-erythro-6,7-dihydrobiopterin (MNXM730235) = 5,6,7,8-tetrahydrobiopterin (MNXM1364258) + NAD(+) (MNXM8)
Mass and charge balanced.
Compounds:
- NADH (MNXM10; chebi:57945), C21H27N7O14P2, charge -2, SMILES NC(=O)C1=CN([C@@H]2O[C@H](COP(=O)([O-])OP(=O)([O-])OC[C@H]3O[C@@H](N4C=NC5=C4N=CN=C5N)[C@H](O)[C@@H]3O)[C@@H](O)[C@H]2O)C=CC1
- H(+) (MNXM1; mnx:PROTON), H, charge 1, SMILES [H+]
- (6R)-L-erythro-6,7-dihydrobiopterin (MNXM730235; chebi:43120), C9H13N5O3, charge 0, SMILES C[C@H](O)[C@H](O)[C@H]1CNC2=NC(N)=NC(=O)C2=N1
- 5,6,7,8-tetrahydrobiopterin (MNXM1364258; chebi:15372), C9H15N5O3, charge 0, SMILES CC(O)C(O)C1CNC2=C(N1)C(=O)NC(N)=N2
- NAD(+) (MNXM8; chebi:57540), C21H26N7O14P2, charge -1, SMILES NC(=O)C1=CC=C[N+]([C@@H]2O[C@H](COP(=O)([O-])OP(=O)([O-])OC[C@H]3O[C@@H](N4C=NC5=C4N=CN=C5N)[C@H](O)[C@@H]3O)[C@@H](O)[C@H]2O)=C1
EC numbers: 1.5.1.34 (6,7-dihydropteridine reductase)

The same reaction in each source database:
- BiGG DHPR (6,7-dihydropteridine reductase): Nicotinamide adenine dinucleotide + Tetrahydrobiopterin = H+ + Nicotinamide adenine dinucleotide - reduced + 6,7-Dihydrobiopterin
- SABIO-RK 1882: NADH + H+ + 6,7-Dihydrobiopterin = NAD+ + Tetrahydrobiopterin
